Relations of Homo sapiens L-gulonate in Recon X, through Pathway Commons
The pairs below are inferred automatically from reactions and complexes. Any citations are for those, not for the pair itself.

L-gulonate is produced from 3-dehydro-L-gulonate [PMID 6821187]; D-glucuronate [PMID 1748675, 7669785, 9296457]; L-gulono-1,4-lactone [PMID 9296457].
L-gulonate is used to produce 3-dehydro-L-gulonate [PMID 6821187, 15809331]; D-glucuronate [PMID 1748675, 9296457]; L-gulono-1,4-lactone [PMID 9296457].